nitrate assimilation in Arabidopsis thaliana
Subsystem of OptFlux repository model Arabidopsis_core_model, a genome-scale metabolic model of Arabidopsis thaliana. It holds 3 reactions and 4 genes.

- NADH + Nitrate => H2O, water + NAD+ + Nitrite in the cytosol. NO3 reductase (EC 1.7.1.1), encoded by 2*(NIA1 or NIA2).
- NADPH + Nitrate <=> H2O, water + NADP+ + Nitrite in the cytosol. NO3 reductase (EC 1.7.1.3), encoded by 2*(NIA1 or NIA2).
- 8 H+, proton + 6 Reduced ferredoxin + Nitrite => 2 H2O, water + 6 Oxidized ferredoxin + Ammonia in the chloroplast. Fd-NO2 reductase (EC 1.7.7.1), encoded by NIR1.